Relations of Homo sapiens NOTCH2 in Comparative Toxicogenomics Database, through Pathway Commons
Gene-to-gene relations here were derived automatically, often by joining two papers through a shared chemical. They need not mean that one gene acts on the other.

NOTCH2 controls expression of GLI1 [PMID 21169257].
NOTCH2 has its expression controlled by IL10 [PMID 16173061]; INS [PMID 28628672].
NOTCH2 has its state changed by AQP7 [PMID 11972053, 32406909]; AQP9 [PMID 11972053, 19341753, 32406909]; AS3MT [PMID 28537708, 32406909]; CTSL [PMID 23968587, 32406909]; GSTO1 [PMID 16930657, 32406909]; PNP [PMID 12928150, 19248796, 32406909]; SLCO1B1 [PMID 16479312, 32406909].
NOTCH2 is affected by 17beta-estradiol [PMID 31614463, 32145629]; 3-isobutyl-1-methyl-7H-xanthine [PMID 28628672]; 4,4'-sulfonyldiphenol [PMID 28628672]; 6-propyl-2-thiouracil [PMID 36942326]; Arsenic Trioxide [PMID 31307525]; Bisphenol B [PMID 34186270]; Lactic Acid [PMID 30851411]; N(alpha)-methyl-L-tryptophan [PMID 31054353]; Resveratrol [PMID 21184191, 25061499, 25896424]; acrolein [PMID 32699268, 32845096]; aflatoxin B1 [PMID 27153756]; all-trans-retinoic acid [PMID 22906706, 23724009, 33167477]; alpha-pinene [PMID 32699268]; arsenite(3-) [PMID 22959463, 32406909]; benzo[a]pyrene [PMID 19181443, 27901495]; bis(2-chloroethyl) sulfide; bisphenol A [PMID 27156127, 34186270]; bisphenol F [PMID 28628672]; bortezomib [PMID 20977926]; butyric acid [PMID 34581912]; cadmium atom [PMID 35301059, 36602393]; carbamazepine [PMID 25979313]; cisplatin [PMID 27392435]; clozapine [PMID 36482696]; coumarin [PMID 35688186].
NOTCH2 is affected by crocidolite asbestos [PMID 17331233]; deguelin [PMID 33512557]; dexamethasone [PMID 28628672]; dicrotophos [PMID 28302478]; dieldrin [PMID 31068361]; doxorubicin [PMID 29803840]; entinostat [PMID 27188386]; enzalutamide [PMID 30940724]; indometacin [PMID 28628672]; monocrotaline [PMID 36942326]; ochratoxin A [PMID 30559759]; omacetaxine mepesuccinate [PMID 31307525]; ozone [PMID 32699268, 32845096]; paracetamol [PMID 21420995]; phenethyl isothiocyanate [PMID 22039516]; progesterone [PMID 18070364, 23012394]; sarin [PMID 19522546]; silicon dioxide [PMID 28425640]; sodium arsenite [PMID 19615344, 23052196]; uranium atom [PMID 15672453]; valproic acid [PMID 29154799]; volatile organic compound [PMID 32699268].
NOTCH2 is in a complex with ESR1; G3BP1.